Reaction: H2O + 4-Cyanophenyl-beta-D-galactoside <-> beta-D-Galactose + 4-Cyanophenol (SABIO-RK)
MetaNetX Reaction: MNXR130696